Organism: Homo sapiens
Source: miRTarBase
Content: experimentally tested microRNA to target interactions; genes are those of the organism named

Weak evidence from HITS-CLIP, PMID 19536157 (6):
- CCBE1 (collagen and calcium binding EGF domains 1)
- CLPB (ClpB family mitochondrial disaggregase)
- GRK1 (G protein-coupled receptor kinase 1)
- PDS5A (PDS5 cohesin associated factor A)
- PEA15 (proliferation and apoptosis adaptor protein 15)
- POU2F1 (POU class 2 homeobox 1)

Weak evidence from HITS-CLIP, PMID 23313552 (3):
- TRIM23 (tripartite motif containing 23)
- THEM4 (thioesterase superfamily member 4)
- MYPN (myopalladin)

Weak evidence from HITS-CLIP, PMID 23706177 (1):
- GJD3 (gap junction protein delta 3)

Weak evidence from HITS-CLIP, PMID 23824327 (14):
SND1, TRIM44, STAT1, COMMD2, MEIOC, C1orf21, TMEM218, LIAS, SCYL3, PTPRB, ONECUT3, DIO2, LYRM2, RNF152

Weak evidence from HITS-CLIP, PMID 27418678 (1):
- RUNDC3B (RUN domain containing 3B)

Weak evidence from PAR-CLIP, PMID 20371350 (5):
CDC5L, ERGIC2, SLC23A1, TSC22D2, ANKRD52

Weak evidence from PAR-CLIP, PMID 21572407 (7):
ARIH1, ATP13A3, CCNG1, DCUN1D3, RBM7, SAMD8, VEZF1

Weak evidence from PAR-CLIP, PMID 22012620 (9):
ADD2, GALNT11, ICMT, KCNJ1, PIGA, SENP1, ST6GALNAC3, TMED7, TNFRSF10D

Weak evidence from PAR-CLIP, PMID 22100165 (5):
TBC1D19, STOM, CIT, ST6GAL1, NUP42

Weak evidence from PAR-CLIP, PMID 22291592 (1):
- DTX3L (deltex E3 ubiquitin ligase 3L)

Weak evidence from PAR-CLIP, PMID 23446348 (5):
- CSNK2A1 (casein kinase 2 alpha 1)
- MFN1 (mitofusin 1)
- OBI1 (ORC ubiquitin ligase 1)
- RPL15 (ribosomal protein L15)
- ZNF121 (zinc finger protein 121)

Weak evidence from PAR-CLIP, PMID 23592263 (4):
CCND1, HES7, LYSMD3, ZNF460

Weak evidence from PAR-CLIP, PMID 24398324 (1):
- ZMAT3 (zinc finger matrin-type 3)

Weak evidence from PAR-CLIP, PMID 26701625 (2):
GPR107, IER3

Weak evidence from PAR-CLIP, PMID 27292025 (2):
- SALL4 (spalt like transcription factor 4)
- SH3TC2 (SH3 domain and tetratricopeptide repeats 2)

microRNA: hsa-miR-5009-3p
